DPP7 (Homo sapiens): relations recorded in Comparative Toxicogenomics Database

DPP7 is affected by 17beta-estradiol [PMID 18556351]; 4,4'-sulfonyldiphenol [PMID 34186270]; Arsenic [PMID 32525701]; Bisphenol B [PMID 34186270]; benzo[a]pyrene [PMID 32717239]; bisphenol F [PMID 34186270]; cisplatin [PMID 27392435]; copper(II) sulfate [PMID 19549813]; diazinon [PMID 22964155]; ethyl methanesulfonate [PMID 23649840]; formaldehyde [PMID 23649840]; hydroquinone O-beta-D-glucopyranoside [PMID 17103032]; iron dichloride [PMID 35984750]; lead(0) [PMID 28903495]; methyl methanesulfonate [PMID 23649840]; methylmercury chloride [PMID 28001369]; nickel sulfate [PMID 22714537]; ozone [PMID 35430440]; sodium arsenite [PMID 22714537, 37682722]; sunitinib [PMID 31533062]; temozolomide [PMID 31758290]; triclosan [PMID 30510588]; valproic acid [PMID 24383497, 29154799].